Pathway: L-arginine biosynthesis
Organism: Cellvibrio japonicus (strain Ueda107) (Pseudomonas fluorescens subsp. cellulosa)

Class: Amino-acid biosynthesis

Sub-pathway: N(2)-acetyl-L-ornithine from L-glutamate
Step 2 of 4: Acetylglutamate kinase, gene argB (CJA_3525), UniProt B3PG71, EC 2.7.2.8
  N-acetyl-L-glutamate + ATP = N-acetyl-L-glutamyl 5-phosphate + ADP [RHEA:14629]
  Location: Cytoplasm
  Evidence for the pathway: by sequence model
Step 3 of 4: N-acetyl-gamma-glutamyl-phosphate reductase, gene argC (CJA_0885), UniProt B3PL73, EC 1.2.1.38
  N-acetyl-L-glutamate 5-semialdehyde + phosphate + NADP(+) = N-acetyl-L-glutamyl 5-phosphate + NADPH + H(+) [RHEA:21588]
  Location: Cytoplasm
  Evidence for the pathway: by sequence model
